Pathway figure: Image representing integrin signaling pathway after its interaction with ECM components
Paper: The extracellular matrix in peripheral nerve repair and regeneration: a narrative review of its role and therapeutic potential. Miriam Metafune, et al. Front Neuroanat. 2025;19(NA). PMC12583040, F7

Caption: Image representing integrin signaling pathway after its interaction with ECM components. Inspired by Hastings et al. (2019), created with BioRender.com
